DNA restriction/ modification

Organism: Bacillus subtilis 168
Source: SubtiWiki functional category

Genes and their functions:
- bsuMA (BSU_06060): BsuM DNA modification
   product: DNA-3-methyladenine glycosidase
   reaction: 2'-deoxycytidine in DNA + S-adenosyl-L-methionine => 5-methyl-2'-deoxycytidine in DNA + H+ + S-adenosyl-L-homocysteine (according to UniProt)
   essential: yes
- bsuMB (BSU_06070): BsuM DNA modification
   product: DNA-3-methyladenine glycosidase
   reaction: 2'-deoxycytidine in DNA + S-adenosyl-L-methionine => 5-methyl-2'-deoxycytidine in DNA + H+ + S-adenosyl-L-homocysteine
   essential: yes
- bsuRA (BSU_06090): BsuM DNA restriction
   product: protection against foreign DNA
   reaction: Endonucleolytic cleavage of DNA to give specific double-stranded fragments with terminal 5'-phosphates (according to UniProt)
- bsuRB (BSU_06100): BsuM DNA restriction
   product: protection against foreign DNA
   reaction: Endonucleolytic cleavage of DNA to give specific double-stranded fragments with terminal 5'-phosphates (according to UniProt)
- bsuRC (BSU_06110): BsuM DNA restriction
   product: protection against foreign DNA
   reaction: Endonucleolytic cleavage of DNA to give specific double-stranded fragments with terminal 5'-phosphates (according to UniProt)
- mtbP (BSU_20250): DNA modification
   product: DNA (cytosine-5-)-methyltransferase
   EC: 2.1.1.37
   reaction: 2'-deoxycytidine in DNA + S-adenosyl-L-methionine => 5-methyl-2'-deoxycytidine in DNA + H+ + S-adenosyl-L-homocysteine (according to UniProt)

Parent categories: Information processing > Genetics
